Protein: BRF1 (BRF1 general transcription factor IIIB subunit)
Organism: Homo sapiens
Source: PhosphoSitePlus regulatory sites
Protein type: Transcription initiation complex
UniProt: Q92994

Modified sites with a known effect (2):
- T270 phosphorylation: RLTEFEDtPTSQLTI | domain TFIIB | function: molecular association, regulation | process: cell cycle regulation; transcription, inhibited | protein binding: POLR3A (disrupted) | PMID 22281053
- S450 phosphorylation: GDGELDLsGIDDLEI | domain BRF1 | function: molecular association, regulation | process: cell cycle regulation; transcription, induced | protein binding: GTF3C1 (induced) | other binding: RNA (induced) | note: induce POLIII transcription; binds to tRNA and 5SrRNA genes | PMID 22281053
